Automatic matches of the figure's words to Homo sapiens gene names (unchecked): MYC, ATM, ATR, MDM2, PIGS, AIFM2, CDK2, NAMA, PTEN, BID, CYC1, CASP3
Automatic matches of the figure's words to Mus musculus gene names (unchecked): Myc, Atm, Atr, Mdm2, Pigs, Aifm2, Das, Cdk2, Pten, Bid, Cycl, Cyc1, Casp3

Caption: Core genes enriched in the P53 pathway. Four genes (CCNB1, CCNB2, CDK1 and CHEK1) were significantly enriched in the P53 pathway, especially before G2 phase arrest. CHK1 refers to CHEK1, Cyclin B refers to CCNB1 or CCNB2, and Cdc2 refers to CDK1.
Paper: Key genes involved in cell cycle arrest and DNA damage repair identified in anaplastic thyroid carcinoma using integrated bioinformatics analysis. Zhi Zhang, et al. Transl Cancer Res. 2020 Jul;9(7):4188-4203. PMC8798237, F4
Pathway figure: Key genes involved in cell cycle arrest and DNA damage repair identified in anaplastic thyroid carcinoma using integrated bioinformatics analysis
